Auxin biosynthesis in Gillisella vitis (Agrobacterium vitis)

Class: Plant hormone metabolism

Member: Indoleacetamide hydrolase, gene TA-iaaH, UniProt P25016, EC 3.5.1.-
  Function: Hydrolyzes indole-3-acetamide (IAM) into indole-3-acetic acid (IAA).
Member: Tryptophan 2-monooxygenase, gene iaaM, UniProt P25017, EC 1.13.12.3
  L-tryptophan + O2 = indole-3-acetamide + CO2 + H2O [RHEA:16165]
  Cofactors: FMN
